Ligand: A61603
Type: synthetic organic

Targets:
- α1A-adrenoceptor [ADRA1A] (agonist, full agonist; pKi 6.8-7.5; human; PMID 9249248, 7616455, 20978120, 28444738, 34355529)
- α1A-adrenoceptor [ADRA1A] (agonist, full agonist, selective; pEC50 9.5-10.3; human; PMID 7616455, 20978120, 28444738, 34355529)
- α1B-adrenoceptor [ADRA1B] (agonist, full agonist; pEC50 6.5; human; PMID 34355529)
- α1B-adrenoceptor [ADRA1B] (agonist, full agonist; pKi 4.0; human; PMID 34355529)